procollagen C-endopeptidase enhancer
KEGG ortholog K24361
Symbol: PCOLCE

Functional classification:
- KEGG Orthology (KO) > Brite Hierarchies > Protein families: signaling and cellular processes > Domain-containing proteins not elsewhere classified
- Domain-containing proteins not elsewhere classified > Other domain-containing proteins > CUB domain-containing proteins

Genes in model organisms:
- Homo sapiens (human): PCOLCE2, PCOLCE
- Mus musculus (house mouse): Pcolce, Pcolce2
- Rattus norvegicus (rat): Pcolce, Pcolce2
- Danio rerio (zebrafish): pcolce2b, pcolcea, pcolceb

Cross-references:
- GO: 0005518 0008201

References:
- Takahara K et al. Type I procollagen COOH-terminal proteinase enhancer protein: identification, primary structure, and chromosomal localization of the cognate human gene (PCOLCE). J Biol Chem 269:26280-5 (1994) PMID:7523404
- Xu H et al. Identification and expression of a novel type I procollagen C-proteinase enhancer protein gene from the glaucoma candidate region on 3q21-q24. Genomics 66:264-73 (2000) doi:10.1006/geno.2000.6229
